Pathway figure: Luteolin-target-pathway network
Paper: Network pharmacology and experimental verification-based strategy for exploring the mechanisms of luteolin in the treatment of osteosarcoma. Renxuan Huang, et al. Cancer Cell Int. 2023;23(2):213. PMC10521544, F4
Text mining of the figure suggests these Homo sapiens genes: PLK1, PRKACA, PKN1, PTEN, PTK2, RELA, PIM1, NFKBIA, NFKB1, MYD88, PDGFB, MMP3, PFKFB3, MMP2, PIK3CG, MMP13, MMP1, CDK6, CHUK, CDK4, COL4A3, CDK2, CSF2, CDK1, CSNK2A1, CD40LG, MDM2, MCL1, MAPK9, CXCL10, CXCL12, CXCL8, CASP7, EGF, CASP3, CD40, CCND1, MAPK8, MAPK3, MAP10, CCNB3, CCNB2, CASP1, MAP3K7, KDR, SFN, EGFR, BCL2L1, JUND, CCL5, SLC2A4, EGR1, CASP9, CCL3, JUN, BCL2, CCL2, SRC, BAX, SYK, TBK1, TGFB1, TLR4, ERBB2, FAS, HIF1A, HMOX1, TNF, BIRC2, CAT, IL5, TNFSF10, TP63, TP73, ICAM1, ALK, IFNB1, AKT1, IFNG, AHR, IGF1R, ACTA2, AGER, IL1B, IL13, VEGFA, VEGFB, FOSB, VWF, FGF2, IL3, IL4

Caption: Luteolin-target-pathway network. The green round rectangle, red V nodes, and blue circles, respectively, represent luteolin, pathways, and enriched targets
